Relations of Homo sapiens RPL21P13 in Comparative Toxicogenomics Database, through Pathway Commons

RPL21P13 is affected by aristolochic acid A [PMID 33212167].